A biochemical reaction

Equation
ATP + Glycine + tRNA(Gly) <=> AMP + Diphosphate + Glycyl-tRNA(Gly)

Compounds
  ATP (C00002, C10H16N5O13P3)
  Diphosphate (C00013, H4P2O7)
  AMP (C00020, C10H14N5O7P)
  Glycine (C00037, C2H5NO2)
  tRNA(Gly) (C01642)
  Glycyl-tRNA(Gly) (C02412, C12H20NO11PR2(C5H8O6PR)n)

Substrate-product pairs
  tRNA(Gly) / Glycyl-tRNA(Gly) (RC00055)
  Glycine / Glycyl-tRNA(Gly) (RC00523)

Pathways
  Aminoacyl-tRNA biosynthesis (map00970)

The reaction described above: glycine:tRNA(Gly) ligase (AMP-forming)
KEGG reaction R03654

Enzymes
  glycine---tRNA ligase (EC 6.1.1.14)

Orthologs
  glycyl-tRNA synthetase alpha chain (glyQ, K01878): E. coli glyQ
  glycyl-tRNA synthetase beta chain (glyS, K01879): E. coli glyS
  glycyl-tRNA synthetase (GARS, glyS1, K01880): human GARS1; budding yeast GRS1, GRS2; Arabidopsis AT1G29870, AT1G29880, AT3G44740
  glycyl-tRNA synthetase (glyQS, K14164): Arabidopsis EDD1

Cross-references
  RHEA: 16016
